# Acyl carrier protein, mitochondrial (gene NDUFAB1, UniProt O14561, HMDBP00174, locus 16p12.2); also called ACP, CI-SDAP, NADH-ubiquinone oxidoreductase 9.6 kDa subunit

Organism: Homo sapiens
Type: enzyme
Location: Mitochondrion
General function: Involved in acyl carrier activity
Specific function: Carrier of the growing fatty acid chain in fatty acid biosynthesis in mitochondria. Accessory and non-catalytic subunit of the mitochondrial membrane respiratory chain NADH dehydrogenase (Complex I), which functions in the transfer of electrons from NADH to the respiratory chain
Domains: PP-binding (PF00550)

## Associated metabolites
NADH; Pantetheine 4'-phosphate; Sulfide; Fe2+; NAD; FAD; QH2; Ubiquinone-1; Ubiquinone-2

## Gene Ontology
Function: amino acid binding; cofactor binding; carboxylic acid binding; binding; phosphopantetheine binding; transporter activity; substrate-specific transporter activity; acyl carrier activity
Process: monocarboxylic acid metabolic process; metabolic process; cellular metabolic process; organic acid metabolic process; oxoacid metabolic process; carboxylic acid metabolic process; fatty acid metabolic process; fatty acid biosynthetic process

## References
PMID 14702039, PMID 15489334, PMID 19608861, PMID 9878551, PMID 12611891, PMID 19892738, PMID 10493829